YtrA regulon
Bacillus subtilis subsp. subtilis str. 168, RegPrecise 3

Biological process: Ramoplanin resistance
Effector: Ramoplanin
Regulator family: GntR/Others
Regulator locus tag: BSU30460
Regulog: YtrA - Bacillales
Regulator type: Transcription factor
Regulation mode: repressor
Size: 9 genes in 2 operons
Method: comparative genomics reconstruction; positions are relative to the first gene's start codon

Regulated operons:
Operon ywoB-ywoC-ywoD
  Site: TGTACTACATCAAATAATACA at -34 (score 6.6)
  ywoB (BSU36500): Putative integral inner membrane protein
  ywoC (BSU36490): Nicotinamidase/isochorismatase family protein
  ywoD (BSU36480): drug resistance transporter, EmrB/QacA family
Operon ytrA-ytrB-ytrC-ytrC-ytrE-ytrF
  Site: TGTACTAATTGAAGTAATACA at -244 (score 6.5)
  ytrA (BSU30460): Transcriptional regulator, GntR family
  ytrB (BSU30450): ABC-type multidrug transport system, ATPase component
  ytrC (BSU30440): ABC-type multidrug transport system, permease component
  ytrC (BSU30430): ABC-type multidrug transport system, permease component
  ytrE (BSU30420): ABC transporter, ATP-binding protein
  ytrF (BSU30410): ABC transporter, permease protein
